A biosynthetic gene cluster
Organism: Fusarium graminearum PH-1 (NCBI taxon 229533)
Biosynthetic class: PKS
Locus: CM000575.1, positions 7172173-7181236. Evidence linking the locus to the compound: Gene expression correlated with compound production
Annotation: completeness unknown, quality questionable.

Genes, in cluster order
- FGSG_03340 (ESU09893.1): hypothetical protein. predicted role: biosynthetic; domain order PKS_KS(Iterative-KS) - PKS_AT - PKS_DH - cMT - PKS_ER - PKS_KR - PKS_PP

References: PMID 30200525, doi:10.3390/molecules23092232

This cluster makes prolipyrone B, gibepyrone D (MIBiG BGC0002191).

Compounds
- prolipyrone B: SMILES C/C(=C\C(=O)O)/C1=CC=C(C(=O)O1)CO; database ids npatlas:NPA000132, pubchem:71569922
- gibepyrone D: SMILES CC1=CC=C(OC1=O)/C(=C/C(=O)O)/C; database ids npatlas:NPA009225